Caption: Flux estimates for 13C-based MFA of P. chrysogenum. Values in gray type represent the drain on the primary metabolites for monomer synthesis (e.g., amino acids, polysaccharides, fatty acids, nucleotides etc.). Fluxes are normalized for the glucose uptake rate. Values not in parentheses indicate the net fluxes, while values in parentheses indicate the exchange fluxes. The arrows with the solid arrowheads indicate the direction of the net flux. e4p, erythrose-4-phosphate; E-C2, glycolaldehyde moiety covalently bound to the thiamine pyrophosphate/transketolase complex; E-C3, dihydroxyacetone moiety covalently bound to the enzyme transaldolase; p5p, combined pool of xylulose-5-phosphate, ribose-5-phosphate, and ribulose-5-phosphate; g3p, glyceraldehyde-3-phosphate; oaa, oxaloacetate; s7p, sedoheptulose-7-phosphate.
Paper: 13C-Labeled Gluconate Tracing as a Direct and Accurate Method for Determining the Pentose Phosphate Pathway Split Ratio in Penicillium chrysogenum. Roelco J. Kleijn, et al. Appl Environ Microbiol. 2006 Jul;72(7):4743-4754. PMC1489366, F6
Pathway figure: Flux estimates for 13C-based MFA of P
